SET: innate immunity interactions
Curated in InnateDB. Organism: Homo sapiens.

- CDK1 physically interacts with SET (physical interaction). coimmunoprecipitation, epithelial cell, colorectal cancer cell line, PMID 16474839
- Cleavage reaction involving GZMA and SET (protein cleavage; GZMA as enzyme, SET as enzyme target). protease assay, PMID 11555662; protease assay, PMID 9256474; protease assay, T cell, T-lymphocyte cell line, PMID 19059912; enzymatic study, PMID 11555662
- Cleavage reaction involving GZMK and SET (protein cleavage; GZMK as enzyme, SET as enzyme target). protease assay, T cell, T-lymphocyte cell line, PMID 17008916; protease assay, T cell, T-lymphocyte cell line, PMID 19059912
- Complex of 3 interactors (physical association). affinity chromatography technology, PMID 16474839
- GAPDH physically interacts with SET (physical interaction). coimmunoprecipitation, epithelial cell, colorectal cancer cell line, PMID 16474839; affinity chromatography technology, PMID 16474839; pull down, PMID 16474839
- GZMA interacts with SET (physical association). coimmunoprecipitation, PMID 11555662; coimmunoprecipitation, lymphocyte, chronic myeloid leukemia cell, PMID 9256474
- SET interacts with ANP32A (physical association). coimmunoprecipitation, PMID 11555662; affinity chromatography technology, PMID 17142970; affinity chromatography technology, PMID 11163245
- SET interacts with TREX1 (physical association). coimmunoprecipitation, lymphocyte, chronic myeloid leukemia cell, PMID 16818237
- Ubiquitination reaction involving SET and UBB (ubiquitination reaction). ubiquitinase assay, T cell, T-lymphocyte cell line, PMID 24816145